# 5-HT1A-receptor agonist
KEGG drug group DG01483

Class:
Neuropsychiatric agent

Members:
Cinitapride
D07700  Cinitapride (INN)
D07701  Cinitapride tartrate
Lisuride
D08132  Lisuride (INN)
D01462  Lisuride maleate (JAN)
D02577  Flibanserin (USAN/INN)  <US>
Methysergide
D02357  Methysergide (USAN/INN)
D00681  Methysergide maleate (USP)
Naratriptan
D08255  Naratriptan (INN)
D00674  Naratriptan hydrochloride (JAN/USP)  <JP/US>
D04820  Lurasidone hydrochloride (JAN/USAN)  <JP/US>
Brexpiprazole
D10309  Brexpiprazole (JAN/USAN/INN)  <JP/US>
D13183  Brexpiprazole fumarate hydrate (JAN)
Buspirone
D07593  Buspirone (INN)
D00702  Buspirone hydrochloride (USP)  <US>
D04314  Gepirone hydrochloride (USAN)
Vortioxetine
D10184  Vortioxetine (USAN)
D10185  Vortioxetine hydrobromide (JAN/USAN)  <JP/US>
D12544  Vortioxetine hemihydrobromide (USAN)
Tandospirone
D08561  Tandospirone (INN)
D01992  Tandospirone citrate (JAN/USAN)  <JP>
Naluzotan
D09358  Naluzotan (USAN/INN)
D09359  Naluzotan hydrochloride (USAN)
Bifeprunox
D06566  Bifeprunox (USAN/INN)
D06567  Bifeprunox mesylate (USAN)
Pardoprunox
D09397  Pardoprunox (USAN/INN)
D09366  Pardoprunox hydrochloride (USAN)
D02568  Flesinoxan (INN)
D02569  Sunepitron hydrochloride (USAN)
D02576  Eptapirone (INN)
D02767  Adatanserin hydrochloride (USAN)
D03121  Binospirone mesylate (USAN)
D04533  Indorenate hydrochloride (USAN)
D04611  Ipsapirone hydrochloride (USAN)
D05804  Sarizotan hydrochloride (USAN)
